Automatic matches of the figure's words to Homo sapiens gene names (unchecked): CTNNB1, LHX3, HESX1, PROP1, CDH2, OTX2, FGF10, ROBO1, HEY, DLL1, JAG1, SHH, NOTCH2, TBX6, MESP2, RIPPLY2

Caption: Crosstalk among signaling pathways involved in axonal migration and posterior pituitary development. Four of the genes found affected in our study cohort, CDK5, HESX1, ROBO1, and RIPPLY2, have a known involvement in signaling pathways regulating the embryonal development of the hypothalamus and the posterior pituitary gland. Under physiological conditions, DLL1/JAG1 ligands activate the NOTCH receptor NOTCH2, resulting in cleavage of its intracellular domain (NOTCH intracellular domain, NICD). NICD is then translocated to the nucleus, where it associates with the Rbpj/Mastermind (MAM) complex and induces transcription of the HES and HEY genes. Loss of the effector gene HES1 results in hypopituitarism and a hypoplastic posterior lobe. NICD also induces transcription of the MESP2 gene via its interaction with RBJP and TBX6. In turn, MESP2 induces the transcription of RIPPLY2, which is a negative regulator of TBX6, and therefore, of the NOTCH pathway. In addition, the ROBO1 and ROBO2 receptors are implicated in the regulation of proliferation and transition of primary to intermediate neuronal progenitors through a poorly characterized crosstalk with the NOTCH pathway. Binding of these receptors by their ligands leads to CDK5 phosphorylation, which phosphorylates presenilin, thereby inducing NICD cleavage. This ligand-receptor interaction also results in activation of the WNT pathway, via β-catenin, resulting in the increased transcription of genes implicated in pituitary development, such as HESX1. The lower part of figure indicates potential anatomical and functional implications on midline structures, such as hypothalamus, infundibulum, and pituitary, with consequent loss of axonal guidance, ectopic posterior pituitary, and anterior pituitary hypoplasia.
Paper: Whole Exome Sequencing in Patients With Ectopic Posterior Pituitary. Tatiane S Silva, et al. J Endocr Soc. 2022 Oct 1;6(10):bvac116. PMC9419495, F2
Pathway figure: Whole Exome Sequencing in Patients With Ectopic Posterior Pituitary
